Organism: Pseudomonas aeruginosa PAO1
Location: Outer Membrane
General function: protein secretion by the type V secretion system, pathogenesis

Protein: phosphate depletion regulated TPS partner A, PdtA PdtA (pdtA, PA0690)